Type: protein
Organism: Homo sapiens

Curated causal relations that act on it:
- A4/b1 integrin (complex: ITGB1, ITGA4) increases the expression of [this protein] (indirect).
  Evidence (PMID 25786978; Mus musculus): First, EPCs incorporated into the neovascular region recognize the TGFBIp secreted by cells in the environment via binding to integrins a4 and a5. Second, binding of TGFBIp to integrins in EPCs induces phosphorylation of intracellular signaling molecules in a pathway necessary for TGFBIp-mediated angiogenic activity of EPCs. In addition, binding of TGFBIp to integrins activates the NF-kappaB signaling pathway that induces expression of [this protein] and JAG1 in EPCs.
- A5/b1 integrin (complex: ITGB1, ITGA5) increases the expression of [this protein] (indirect).
  Evidence (PMID 25786978; Mus musculus): First, EPCs incorporated into the neovascular region recognize the TGFBIp secreted by cells in the environment via binding to integrins a4 and a5. Second, binding of TGFBIp to integrins in EPCs induces phosphorylation of intracellular signaling molecules in a pathway necessary for TGFBIp-mediated angiogenic activity of EPCs. In addition, binding of TGFBIp to integrins activates the NF-kappaB signaling pathway that induces expression of [this protein] and JAG1 in EPCs.
- LFNG (Beta-1,3-N-acetylglucosaminyltransferase lunatic fringe) up-regulates [this protein] by binding.
  Evidence (PMID 11346656; Homo sapiens): The modification of notch by fringe would influence binding between the notch receptor and its ligand. It was reported previously that mfng and lfng inhibited notch1-mediated signaling triggered by jagged1 and enhanced that triggered by delta1, and either jagged1- or delta1-triggered notch2 signaling was enhanced by lfng
- MIB1 (E3 ubiquitin-protein ligase MIB1) up-regulates the activity of [this protein] by ubiquitination.
  Evidence (PMID 16140393; Homo sapiens): Mib physically interacts with Delta and promotes its ubiquitination and internalization [66], which have been shown to up-regulate Notch activity.
- MECP2 (Methyl-CpG-binding protein 2) represses the expression of [this protein] by transcriptional regulation.
  Evidence (PMID 25420914; Mus musculus): As the first step to reveal how MeCP2 phosphorylation may regulate Notch signaling, we conducted chromatin immunoprecipitation (ChIP) experiment to determine whether the phosphor-mutant MeCP2 protein has altered promoter occupancy at the promoters of [this protein] and Notch1. We found increased binding of the phosphor-mutant protein at the promoters of both [this protein] and Notch1

Regulated entity: DLL1
Identifier: O00548
Protein name: Delta-like protein 1